Relations of Homo sapiens BTD in Comparative Toxicogenomics Database, through Pathway Commons
This database curates links between chemicals and genes. Its gene-to-gene pairs are inferred by rule, often only because both genes are linked to the same chemical, so the cited papers may not show a direct effect.

BTD has its expression controlled by INS [PMID 28628672].
BTD is affected by 3-isobutyl-1-methyl-7H-xanthine [PMID 28628672]; 4,4'-sulfonyldiphenol [PMID 28628672]; N(alpha)-methyl-L-tryptophan [PMID 31054353]; acrylamide [PMID 32763439]; aflatoxin B1 [PMID 20106945]; benzo[a]pyrene [PMID 27901495, 32234424]; bisphenol A [PMID 28628672]; butanal [PMID 26079696]; cannabidiol [PMID 27918106]; chromium(6+) [PMID 21641978, 24858232]; cisplatin [PMID 27392435]; copper(II) sulfate [PMID 19549813]; cyclosporin A [PMID 20106945, 25562108, 27989131]; dexamethasone [PMID 28628672]; doxorubicin [PMID 29803840]; indometacin [PMID 28628672]; isotretinoin [PMID 20436886]; nickel atom [PMID 24768652, 25583101]; ozone [PMID 35430440]; paracetamol [PMID 29067470]; tert-butyl hydroperoxide [PMID 15336504]; testosterone enanthate [PMID 17440010]; trichostatin A [PMID 21641978]; valproic acid [PMID 23179753, 25979313].